Organism: Homo sapiens
Category: Metabolite Pathway / Drug Action

Compounds and other labels in the diagram
Tolbutamide

Pathway: Tolbutamide Drug Metabolism Action Pathway (SMP0143545, PW145213)